Organism: Pinus strobus (Eastern white pine)

Member: Light-independent protochlorophyllide reductase subunit B, gene chlB, UniProt Q95666, EC 1.3.7.7
  chlorophyllide a + oxidized 2[4Fe-4S]-[ferredoxin] + 2 ADP + 2 phosphate = protochlorophyllide a + reduced 2[4Fe-4S]-[ferredoxin] + 2 ATP + 2 H2O [RHEA:28202]
  Cofactors: [4Fe-4S] cluster
  Location: Plastid, chloroplast
  Evidence for the pathway: by sequence model

Pathway: chlorophyll biosynthesis (light-independent) (porphyrin-containing compound metabolism) in Pinus strobus (Eastern white pine).
